MNXR176697: L-serine-phosphatidylethanolamine phosphatidyltransferase

Reaction: H(+) + 18:0-18:3-PE + L-serine = ethanolamine + PS(18:0/18:3(9Z,12Z,15Z))
Mass and charge balanced.
Compounds:
- H(+) (MNXM1; mnx:PROTON), H, charge 1, SMILES [H+]
- 18:0-18:3-PE (MNXM32541; chebi:191314), C41H76NO8P, charge 0, SMILES CC/C=C\C/C=C\C/C=C\CCCCCCCC(=O)O[C@H](COC(=O)CCCCCCCCCCCCCCCCC)COP(=O)([O-])OCC[NH3+]
- L-serine (MNXM737787; chebi:33384), C3H7NO3, charge 0, SMILES [NH3+][C@@H](CO)C(=O)[O-]
- ethanolamine (MNXM218; chebi:57603), C2H8NO, charge 1, SMILES [NH3+]CCO
- PS(18:0/18:3(9Z,12Z,15Z)) (MNXM78772; chebi:90017), C42H76NO10P, charge 0, SMILES CC/C=C\C/C=C\C/C=C\CCCCCCCC(=O)O[C@H](COC(=O)CCCCCCCCCCCCCCCCC)COP(=O)(O)OC[C@H](N)C(=O)O
EC numbers: 2.7.8.29 (L-serine-phosphatidylethanolamine phosphatidyltransferase)

The same reaction in each source database:
- ModelSEED rxn23683 (L-serine-phosphatidylethanolamine phosphatidyltransferase; L-1-phosphatidylethanolamine:L-serine phosphatidyltransferase; PTDSS2 (gene name); RXN-1382.c.metaexp.CPD-8292_CPD-8339; phosphatidylserine synthase 2; serine-exchange enzyme II): L-Serine + 1-18:0-2-18:3-phosphatidylethanolamine = Aminoethanol + 1-18:0-2-18:3-phosphatidylserine
- ModelSEED rxn37202 (L-serine-phosphatidylethanolamine phosphatidyltransferase; L-1-phosphatidylethanolamine:L-serine phosphatidyltransferase; PTDSS2 (gene name); RXN-1382.e.metaexp.CPD-8292_CPD-8339; phosphatidylserine synthase 2; serine-exchange enzyme II): L-Serine + 1-18:0-2-18:3-phosphatidylethanolamine = Aminoethanol + 1-18:0-2-18:3-phosphatidylserine
